Mitochondria;Nuclear speckles
Organism: Homo sapiens
Source: HPA subcellular, additional location

Members (4):
- CKAP4, GCAT, ISL1, PCDHA5